Complex: LINC complex, S-phase
Species: Homo sapiens
Database: CORUM
Description: During S-phase B-MYB and p107 become incorporated into the LINC complex.
Functions: G2/M transition of mitotic cell cycle; nucleus; positive regulation of DNA-templated transcription
Cell line: T98G cells
Purification: anti bait coimmunoprecipitation
Reference: PMID 17671431

Subunits (7):
- MYBL2 (MYB proto-oncogene like 2): Myb-related protein B
- LIN37 (lin-37 DREAM MuvB core complex component): Protein lin-37 homolog
- RBBP4 (RB binding protein 4, chromatin remodeling factor): Histone-binding protein RBBP4
- LIN52 (lin-52 DREAM MuvB core complex component): Protein lin-52 homolog
- LIN54 (lin-54 DREAM MuvB core complex component): Protein lin-54 homolog
- RBL1 (RB transcriptional corepressor like 1): Retinoblastoma-like protein 1
- LIN9 (lin-9 DREAM MuvB core complex component): Protein lin-9 homolog
